Methyl-thioethers (cpd27509) in ModelSEED biochemistry

formula CH3RS, charge 0; SMILES *SC

Synonyms: CH3-S-; a methyl thioether; methyl sulfides; methyl thioether; methyl thioethers; methylsulfanyl; methylsulfanyl group; methylthio

KEGG C20791; MetaCyc Methyl-thioethers; ChEBI 48563, 86315

Formed in:
- S-Adenosyl-L-methionine + Thiols <=> S-Adenosyl-homocysteine + H+ + Methyl-thioethers (rxn27315, EC 2.1.1.9)
- S-Adenosyl-L-methionine + Thiol <=> S-Adenosyl-homocysteine + H+ + Methyl-thioethers (rxn39285)